Relations of Homo sapiens AKR1D1 in Recon X, through Pathway Commons
These relations were computed from reaction records, so a cited paper may support only one of the underlying steps.

AKR1D1 catalyses a step that precedes the step catalysed by AKR1C4 [PMID 7508385, 11158055, 12543708, 12604236, 18624455]; FASN [PMID 1554355, 1591235, 3459552].
AKR1D1 controls consumption of 7alpha,12alpha-dihydroxycholest-4-en-3-one [PMID 7508385, 12543708]; 7alpha-hydroxycholest-4-en-3-one [PMID 7508385, 12543708, 21185810, 25500266].
AKR1D1 controls production of 7alpha,12alpha-dihydroxy-5beta-cholestan-3-one [PMID 7508385, 12543708]; 7alpha-hydroxy-5beta-cholestan-3-one [PMID 7508385, 12543708].